Protein: Psmb3 (proteasome (prosome, macropain) subunit, beta type 3)
Species: Mus musculus
Database: PhosphoSitePlus regulatory sites
Protein type: Cell cycle regulation; EC 3.4.25.1; Protease; Proteasome complex
UniProt: Q9R1P1

Modified sites with a known effect (1):
- K77 acetylation: RLNLYELkEGRQIKP | domain Proteasome | function: protein degradation | PMID 24037710
